An enzyme

[Reaction]
UDP-N-acetyl-alpha-D-mannosamine + 2 NAD+ + H2O = UDP-N-acetyl-alpha-D-mannosaminuronate + 2 NADH + 2 H+

[Reactions in KEGG]
UDP-N-acetyl-D-mannosamine + 2 NAD+ + H2O <=> UDP-N-acetyl-D-mannosaminouronate + 2 NADH + 2 H+ (R03317)

[Substrates]
UDP-N-acetyl-alpha-D-mannosamine; NAD+; H2O

[Products]
UDP-N-acetyl-alpha-D-mannosaminuronate; NADH; H+

[Pathways]
O-Antigen nucleotide sugar biosynthesis (map00541)
Metabolic pathways (map01100)

The enzyme described above: UDP-N-acetyl-D-mannosamine dehydrogenase
EC 1.1.1.336
Class: Oxidoreductases > Acting on the CH-OH group of donors > With NAD+ or NADP+ as acceptor
Systematic name: UDP-N-acetyl-alpha-D-mannosamine:NAD+ 6-oxidoreductase
Also called: UDP-ManNAc 6-dehydrogenase; wecC (gene name)

[Comment]
Part of the pathway for acetamido sugar biosynthesis in bacteria and archaea. The enzyme has no activity with NADP+.

[Orthologs]
UDP-N-acetyl-D-mannosaminuronic acid dehydrogenase (wecC, K02472): E. coli wecC

[History]
EC 1.1.1.336 created 2012

[References]
Namboori SC and Graham DE. Acetamido sugar biosynthesis in the Euryarchaea. J Bacteriol 190:2987-96 (2008) PMID:18263721
